Pathway: AMP biosynthesis via salvage pathway
Organism: Streptococcus pneumoniae serotype 4 (strain ATCC BAA-334 / TIGR4)

Class: Purine metabolism

Sub-pathway: AMP from ADP
Step 1 of 1: Adenylate kinase, gene adk (SP_0231), UniProt Q97SU1, EC 2.7.4.3
  AMP + ATP = 2 ADP [RHEA:12973]
  Location: Cytoplasm
  Evidence for the pathway: by sequence model

Sub-pathway: AMP from adenine
Step 1 of 1: Adenine phosphoribosyltransferase, gene apt (SP_1577), UniProt P63544, EC 2.4.2.7
  AMP + diphosphate = 5-phospho-alpha-D-ribose 1-diphosphate + adenine [RHEA:16609]
  Location: Cytoplasm
  Evidence for the pathway: by sequence model
